The Sterol Biosynthetic Pathway and Sterol Contents in the Wild Type and brd2.Proposed biosynthetic pathways of the wild type (left) and brd2 (right) are shown
The Rice brassinosteroid-deficient dwarf2 Mutant, Defective in the Rice Homolog of Arabidopsis DIMINUTO/DWARF1, Is Rescued by the Endogenously Accumulated Alternative Bioactive Brassinosteroid, Dolichosterone. Zhi Hong, et al. Plant Cell. 2005 Aug;17(8):2243-2254. PMC1182486, F6

The Sterol Biosynthetic Pathway and Sterol Contents in the Wild Type and brd2.Proposed biosynthetic pathways of the wild type (left) and brd2 (right) are shown. The end products of the Dim/dwf1-requiring pathways are enclosed in boxes with solid lines, and those of the Dim/dwf1-free pathway are enclosed in boxes with dashed lines. Sterol levels were measured by two independent experiments. The level of DS was not corrected by an internal standard. The number of arrows does not represent the number of chemical reaction steps. nd, not detected.

Automatic matches of the figure's words to Homo sapiens gene names (unchecked): BRD2
